Reaction: (3R)-3-Hydroxyacyl-CoA <-> H2O + cis-2,3-Dehydroacyl-CoA (SABIO-RK)